A pathway in Homo sapiens.

Steps of the pathway:
- Neural Stem Cell -> Oligodendrocyte precursor cell (stimulated by SOX8, SHH; inhibited by CNTN1; PMID 20887785, 24948802)
- Oligodendrocyte precursor cell -> Oligodendrocyte (stimulated by OLIG2, ZNF488, NKX2-2, SOX6, CHD7, SOX2, MBP, MAG, PDGFRA, MYRF, TCF7L2; inhibited by BMP4 (itself inhibited by TCF7L2); PMID 34480425, 30770136, 26290228)
- NFIA stimulates SOX9 (PMID 26134004)
- TCF7L2 binds ZBTB33 (PMID 26955760)
- TCF7L2 binds SOX10 (PMID 26955760)
- ZBTB33 -| CNTN1 (PMID 26955760)
- CNTN1 -| OLIG2 (PMID 23100427)
- OLIG2 stimulates ZEB2 (PMID 34480425)
- OLIG2 stimulates CHD7 (PMID 30770136)
- OLIG2 stimulates ZNF488 (PMID 34480425)
- OLIG2 -| NKX2-2 (PMID 30770136)
- ZEB2 -| ID4 (PMID 34480425)
- ZEB2 -| ID2 (PMID 34480425)
- ID4 stimulates BMP4 (PMID 34480425)
- ID2 stimulates BMP4 (PMID 34480425)
- NKX2-2 -| OLIG2 (inhibited by NFATC2; PMID 30770136)
- NKX2-2 stimulates ZNF24 (PMID 30770136)
- ZNF24 stimulates SOX10 (PMID 32839322)
- SOX10 stimulates SOX6 (PMID 34480425)
- SOX10 stimulates OLIG2 (PMID 30770136)
- SOX10 stimulates PDGFRA (PMID 34480425)
- SOX10 stimulates MYRF (PMID 34480425)
- SOX10 stimulates MAG (PMID 18634568)
- SOX10 stimulates MBP (PMID 18634568)
- RELN stimulates CNTN1
- WNT (WNT10A) stimulates CNTN1
- FGF2 -| BMP1 (PMID 18682850)
- FGF2 stimulates SMAD1 (PMID 18682850)
- BMP1 stimulates SOX9 (PMID 30730593)
- SMAD1 stimulates OLIG2 (PMID 18682850)
- PTN -| PTPRZ1 (PMID 26338327)
- PTPRZ1 => CNTN1 (Dephosphorylation; PMID 23100427)
- CHD8 stimulates OLIG2 (PMID 30770136)
- CHD8 -| SOX2 (PMID 26290228)
- CHD8 -| SOX11 (PMID 26290228)
- ASCL1 stimulates OLIG2 (PMID 34175456)
- ASCL1 stimulates SOX10 (PMID 34175456)
- CSPG4 stimulates PRKCA (PMID 15504744)
- TMEM98 -| MYRF (PMID 30770136)
- DUSP15 stimulates MYRF (PMID 26955760)
- DUSP15 stimulates SOX10 (PMID 26955760)
- EGR2 binds SOX10 (PMID 18634568)
- EGR2 stimulates MAG (PMID 18634568)
- EGR2 stimulates MBP (PMID 18634568)
- HES5 -| SOX10 (PMID 34480425)

Also drawn, without a connecting line: LGI1:OPALIN complex; SOX5; OLIG1

Gene products (48): ZBTB33, CHD7, SMAD1, FGF2, SOX6, MBP, MAG, LGI1, OLIG1, TCF7L2, SOX10, ZNF24, CHD8, BMP1, CSPG4, TMEM98, ZEB2, ID2, NKX2-2, MYRF, PDGFRA, NFATC2, NFIA, PTPRZ1, HES5, SOX9, MYT1, GLI2, RELN, CNTN1, DUSP15, OLIG2, NKX6-1, SOX2, BMP4, SOX5, SOX11, PRKCA, PTN, ID4, SOX8, OPALIN, ASCL1, NKX2-6, ZNF488, WNT10A, EGR2, SHH

Pathway name: Oligodendrocyte development
Homo sapiens pathway, WikiPathways WP5574
Classified as: neuronal stem cell; signaling pathway; oligodendrocyte; oligodendrocyte precursor cell; signaling pathway pertinent to development

Transcription factor and signaling pathways involved in oligodendrocyte development from neural stem cells through precursor cells to mature oligodendrocytes.

Literature for components:
- ZBTB33: PMID 26955760
- CHD7: PMID 30770136
- SMAD1: PMID 18682850
- FGF2: PMID 18682850
- SOX6: PMID 34480425
- MBP: PMID 18634568
- MAG: PMID 18634568
- LGI1: PMID 39083419
- OLIG1: PMID 15280210
- TCF7L2: PMID 34480425
- SOX10: PMID 30770136
- ZNF24: PMID 30770136
- CHD8: PMID 30770136
- BMP1: PMID 18682850
- CSPG4: PMID 39566199
- TMEM98: PMID 30770136
- ZEB2: PMID 34480425
- ID2: PMID 15280210
- NKX2-2: PMID 20887785
- MYRF: PMID 34480425
- PDGFRA: PMID 34480425
- NFATC2: PMID 30770136
- NFIA: PMID 26134004
- PTPRZ1: PMID 26338327
- HES5: PMID 34480425
- SOX9: PMID 26134004
- MYT1: PMID 20887785
- GLI2: PMID 26134004
- RELN: PMID 33616025
- CNTN1: PMID 23100427
- DUSP15: PMID 27532821
- OLIG2: PMID 34480425
- NKX6-1: PMID 26134004
- SOX2: PMID 26290228
- BMP4: PMID 15280210
- SOX5: PMID 26134004
- SOX11: PMID 35301318
- PRKCA: PMID 15504744
- PTN: PMID 26338327
- ID4: PMID 15280210
- SOX8: PMID 20887785
- OPALIN: PMID 39083419
- ASCL1: PMID 34175456
- CNTN1: PMID 24948802
- NKX2-6: PMID 20887785
- ZNF488: PMID 34480425
- WNT (WNT10A): PMID 34980884
- EGR2: PMID 18634568
- OLIG2: PMID 36193754
- NKX2-2: PMID 30770136
- SHH: PMID 38771121
References:
- Muth KN et al. (2016) The Dual-specificity phosphatase Dusp15 is regulated by Sox10 and Myrf in Myelinating Oligodendrocytes. Glia. PMID 27532821
- Fan C et al. (2023) Identifying an oligodendrocyte enhancer that regulates Olig2 expression. Hum Mol Genet. PMID 36193754
- Kuboyama K et al. (2015) Inactivation of Protein Tyrosine Phosphatase Receptor Type Z by Pleiotrophin Promotes Remyelination through Activation of Differentiation of Oligodendrocyte Precursor Cells. J Neurosci. PMID 26338327
- Makagiansar IT et al. (2004) Phosphorylation of NG2 proteoglycan by protein kinase C-alpha regulates polarized membrane distribution and cell motility. J Biol Chem. PMID 15504744
- Samanta J et al. (2004) Interactions between ID and OLIG proteins mediate the inhibitory effects of BMP4 on oligodendroglial differentiation. Development. PMID 15280210
- Jones EA et al. (2007) Interactions of Sox10 and Egr2 in myelin gene regulation. Neuron Glia Biol. PMID 18634568
- Liu Y et al. (2021) Reelin promotes oligodendrocyte precursors migration via the Wnt/β-cateninsignaling pathway. Neurol Res. PMID 33616025
- Sock E et al. (2021) Using the lineage determinants Olig2 and Sox10 to explore transcriptional regulation of oligodendrocyte development. Dev Neurobiol. PMID 34480425
- Bilican B et al. (2008) Induction of Olig2 precursors by FGF involves BMP signalling blockade at the Smad level. PLoS One. PMID 18682850
- Zhao C et al. (2015) Sox2 Sustains Recruitment of Oligodendrocyte Progenitor Cells following CNS Demyelination and Primes Them for Differentiation during Remyelination. J Neurosci. PMID 26290228
- Teng XY et al. (2024) OPALIN is an LGI1 receptor promoting oligodendrocyte differentiation. Proc Natl Acad Sci U S A. PMID 39083419
- Miron VE et al. . PMID 20887785
- Elbaz B et al. . PMID 30770136
- Zhang K et al. (2022) The Oligodendrocyte Transcription Factor 2 OLIG2 regulates transcriptional repression during myelinogenesis in rodents. Nat Commun. PMID 35301318
- Dai ZM et al. (2014) Stage-specific regulation of oligodendrocyte development by Wnt/β-catenin signaling. J Neurosci. PMID 24948802
- Sueda R et al. . PMID 34175456
- Bromley-Coolidge S et al. (2024) Cspg4 sculpts oligodendrocyte precursor cell morphology. Differentiation. PMID 39566199
- Sood S et al. (2020) CHD8 dosage regulates transcription in pluripotency and early murine neural differentiation. Proc Natl Acad Sci U S A. PMID 32839322
- Liu J et al. (2022) Wnt/β-catenin signalling: function, biological mechanisms, and therapeutic opportunities. Signal Transduct Target Ther. PMID 34980884
- Cantone M et al. (2019) A gene regulatory architecture that controls region-independent dynamics of oligodendrocyte differentiation. Glia. PMID 30730593
- Zhao C et al. (2016) Dual regulatory switch through interactions of Tcf7l2/Tcf4 with stage-specific partners propels oligodendroglial maturation. Nat Commun. PMID 26955760
- Nocera S et al. (2024) Activation of Shh/Smo is sufficient to maintain oligodendrocyte precursor cells in an undifferentiated state and is not necessary for myelin formation and (re)myelination. Glia. PMID 38771121
- Emery B et al. (2015) Transcriptional and Epigenetic Regulation of Oligodendrocyte Development and Myelination in the Central Nervous System. Cold Spring Harb Perspect Biol. PMID 26134004
- McClain CR et al. (2012) Pleiotrophin suppression of receptor protein tyrosine phosphatase-β/ζ maintains the self-renewal competence of fetal human oligodendrocyte progenitor cells. J Neurosci. PMID 23100427